Heptadecatrienal (cpd15059) in ModelSEED biochemistry

formula C17H28O, charge 0, mass 248.0; SMILES CC/C=C\C/C=C\C/C=C\CCCCCCC=O; InChIKey NIPNNUONNZABRE-PDBXOOCHSA-N

Synonyms: (8Z,11Z,14Z)-8,11,14-Heptadecatrienal; (8Z,11Z,14Z)-heptadeca-8,11,14-trienal; (8Z,11Z,14Z)-heptadecatrienal; 8Z,11Z,14Z-heptadecatrienal; norlinolenic aldehyde

KEGG C16343; ChEBI 76151

Formed in:
- H+ + 2(R)-HPOT => H2O + CO2 + Heptadecatrienal (rxn49175)
Consumed in:
- H2O + Heptadecatrienal + Sulfur-Acceptors <=> 3 H+ + Heptadecatrienoic acid + Donor-H2 (rxn49257)